Regulated entity: SNAI2
Type: protein
Organism: Homo sapiens
Identifier: O43623
Protein name: Zinc finger protein SNAI2

Curated causal relations that act on it:
- PAK4 (Serine/threonine-protein kinase PAK 4) stabilizes SNAI2 by phosphorylation at Ser158 (CDAQSRKsFSCKYCD), Ser254 (SKTFSRMsLLHKHEE).
  Evidence (PMID 29849120; in vitro): PAK4 bound and directly phosphorylated Slug at two previously unknown sites, S158 and S254, which resulted in its stabilization.
  Evidence (PMID 30685413; Homo sapiens): P21 activated kinase 4 (PAK4) directly phosphorylates Slug, resulting in pro malignant Slug stabilization.
- MTA1 (Metastasis-associated protein MTA1) increases the expression of SNAI2 by transcriptional regulation (indirect).
  Evidence (PMID 18719363; Homo sapiens, OVCAR-3 cell): MTA1 overexpression resulted in downregulation of E-cadherin and MTA3 expression and enhanced expression of the transcriptional repressors SNAIL and SLUG.
- NOTCH1 (Neurogenic locus notch homolog protein 1) increases the expression of SNAI2 by transcriptional regulation.
  Evidence (PMID 23973264; Homo sapiens): Notch directly stimulates the Slug promoter, resulting in the up-regulation of Slug and initiation of EMT in endothelial cells
- POU2F1 (POU domain, class 2, transcription factor 1) increases the expression of SNAI2 by transcriptional regulation (indirect).
  Evidence (PMID 23836662; Homo sapiens): This PER2-OCT1 interaction effectively converted OCT1 sites, which normally activate expression, into repressor sites by recruitment of a polycomb repressor complex including EZH2 and SUZ12, as well as HDAC2. We further demonstrated that PER2 served as a transcriptional corepressor, which recruited polycomb proteins EZH2 and SUZ12 as well as HDAC2 to octamer transcription factor 1 (OCT1) (POU2F1) binding sites of the TWIST1 and SLUG promoters to repress expression of these EMT genes.
- RUNX2 (Runt-related transcription factor 2) increases the expression of SNAI2 by transcriptional regulation (indirect).
  Evidence (PMID 22641097; Homo sapiens): Effective silencing of Runx2 by short interfering RNA (siRNA) demonstrated downregulation of EMT-related molecules (SNAI2, SNAI3 and TWIST1), MMP2 and vasculogenic factors (VEGFA and VEGFC) in thyroid carcinoma cells.
- SNAI1 (Zinc finger protein SNAI1) increases the expression of SNAI2 by transcriptional regulation.
  Evidence (PMID 18832382; Homo sapiens, HEK-293T cell): We then analyzed the effect of Snail1 depletion on expression of the other four E-cadherin repressors, whose levels become increased by HMGA2 overexpression, Snail2, ZEB1, ZEB2, and Twist in the same panel of cells (Fig. 7, A–C). Depletion of the induced Snail1 levels by the shRNA led to a concomitant and significant decrease in Snail2, ZEB1, and ZEB2 mRNA levels. In the case of ZEB1 and ZEB2, their expression was decreased almost down to the levels of the parental epithelial cells (NMuMG-m). In contrast, Twist levels remained unaltered by the knock-down of endogenous Snail1 (Fig. 7C). These results demonstrate that Snail1 regulates specifically the expression of Snail2, ZEB1, and ZEB2 but not that of Twist. The data suggest that HMGA2 causes EMT by inducing at least two primary transcriptional mediators of this process, Snail1 and Twist.
- TNF (Tumor necrosis factor) increases the expression of SNAI2 by transcriptional regulation (indirect).
  Evidence (PMID 20509143; Homo sapiens): we show that TNFα treatment of human breast cancer cells up-regulates SLUG with a dependency on canonical NF-κB/HIF1α signaling, which is strongly enhanced by p53 inactivation.
- TWIST1 (Twist-related protein 1) increases the expression of SNAI2 by transcriptional regulation (indirect).
  Evidence (PMID 20646316; Homo sapiens): Individual genes upregulated by TWIST1 known to promote EMT and/or GBM invasion included SNAI2, MMP2, HGF, FAP and FN1.
- FBXO45 (F-box/SPRY domain-containing protein 1) destabilizes SNAI2 by binding.
  Evidence (PMID 25460509; Homo sapiens, HEK-293 cell): One of the hallmarks of EMT is loss of E-cadherin and gain of N-cadherin expression, which are regulated by the core EMT-inducing transcription factors (EMT-TFs), such as Zeb1/2, Snai1/2 and Twist1. Here, we find that EMT-TFs can be dynamically degraded by an atypical ubiquitin E3 ligase complex Skp1-Pam-Fbxo45 (SPFFbxo45) through the ubiquitin proteasome system (UPS). The key step is recognition of EMT-TFs by Fbxo45 through its SPRY domain for Zeb2, or F-box domain for the other three EMT-TFs Snai1, Snai2 and Twist1, respectively.
- CyclinE/CDK2 (complex: CCNE2, CDK2) destabilizes SNAI2 by phosphorylation at Ser104 (KDHSGSEsPISDEEE), Ser54 (ILSSGAYsPITVWTT).
  Evidence (PMID 24662826; Homo sapiens): At G1/S transition, cyclin E-cyclin-dependent kinase 2 mediates the phosphorylation of Slug at Ser-54 and Ser-104, resulting in its ubiquitylation and degradation.
- GSK3B (Glycogen synthase kinase-3 beta) down-regulates the activity of SNAI2 by phosphorylation.
  Evidence (PMID 23851495; Homo sapiens): GSK3beta controls epithelial-mesenchymal transition and tumor metastasis by CHIP mediated degradation of Slug. Phosphorylation of Slug by GSK3beta promotes CHIP binding and ubiquitin mediated proteolysis.
- GSK3B/Axin/APC (complex: AXIN1, APC, GSK3B) destabilizes SNAI2 by phosphorylation.
  Evidence (PMID 22727060; Homo sapiens, MCF-7 cell): In this study, we have demonstrated the inhibitory effects of Slug/Snail2 phosphorylation by GSK-3β on EMT. GSK-3β can regulate Snail1 function via phosphorylation at two consensus motifs: phosphorylation at the first motif regulates its ubiquitination by β-transducin repeat containing protein (β-TrCP), whereas phosphorylation at the second motif controls its subcellular localization [10]. A non-phosphorylated variant of Snail1 resides more stably in the nucleus to exclusively induce EMT [5]. GSK-3β can inhibit Snail1 expression via inhibiting its transcription [11], as well as by regulating Snail1 degradation and nuclear translocation.
- PKA (protein family: PRKACA, PRKACG, PRKACB) destabilizes SNAI2 by phosphorylation at Ser247 (KYQCKNCsKTFSRMS).
  Evidence (PMID 37596321; Homo sapiens, HuH-7 cell): PKA-dependent phosphorylation is pivotal for FBXO28-mediated SNAI2 degradation.
- Skp1-Pam E3 (complex: MYCBP2, SKP1) destabilizes SNAI2 by polyubiquitination.
  Evidence (PMID 25460509; Homo sapiens, HEK-293 cell): One of the hallmarks of EMT is loss of E-cadherin and gain of N-cadherin expression, which are regulated by the core EMT-inducing transcription factors (EMT-TFs), such as Zeb1/2, Snai1/2 and Twist1. Here, we find that EMT-TFs can be dynamically degraded by an atypical ubiquitin E3 ligase complex Skp1-Pam-Fbxo45 (SPFFbxo45) through the ubiquitin proteasome system (UPS). The key step is recognition of EMT-TFs by Fbxo45 through its SPRY domain for Zeb2, or F-box domain for the other three EMT-TFs Snai1, Snai2 and Twist1, respectively.
- CREB1 (Cyclic AMP-responsive element-binding protein 1) represses the expression of SNAI2 by transcriptional regulation (indirect).
  Evidence (PMID 15955695; Homo sapiens): In cancer tissue, the expression levels of EAR-2, COUP-TF1, EARgamma, Snail, and Slug decrease, and aromatase expression is then up-regulated through the binding of ERRalpha to S1 and the binding of CREB1 or related factors to CREaro.
- ESR1 (Estrogen receptor) represses the expression of SNAI2 by transcriptional regulation (indirect).
  Evidence (PMID 18588516; Homo sapiens): The down-regulation of slug in the ERalpha-positive MCF-7 cell line was mediated by direct repression of slug transcription by the formation of a co-repressor complex involving ligand-activated ERalpha protein, HDAC1 (histone deacetylase 1) and N-CoR (nuclear receptor co-repressor).
- ESRRA (Steroid hormone receptor ERR1) represses the expression of SNAI2 by transcriptional regulation (indirect).
  Evidence (PMID 15955695; Homo sapiens): In cancer tissue, the expression levels of EAR-2, COUP-TF1, EARgamma, Snail, and Slug decrease, and aromatase expression is then up-regulated through the binding of ERRalpha to S1 and the binding of CREB1 or related factors to CREaro.
- EZH2 (Histone-lysine N-methyltransferase EZH2) represses the expression of SNAI2 by transcriptional regulation (indirect).
  Evidence (PMID 23836662; Homo sapiens): We further demonstrated that PER2 served as a transcriptional corepressor, which recruited polycomb proteins EZH2 and SUZ12 as well as HDAC2 to octamer transcription factor 1 (OCT1) (POU2F1) binding sites of the TWIST1 and SLUG promoters to repress expression of these EMT genes.
- HDAC1 (Histone deacetylase 1) represses the expression of SNAI2 by transcriptional regulation (indirect).
  Evidence (PMID 18588516; Homo sapiens): The down-regulation of slug in the ERalpha-positive MCF-7 cell line was mediated by direct repression of slug transcription by the formation of a co-repressor complex involving ligand-activated ERalpha protein, HDAC1 (histone deacetylase 1) and N-CoR (nuclear receptor co-repressor).
- HDAC2 (Histone deacetylase 2) represses the expression of SNAI2 by transcriptional regulation (indirect).
  Evidence (PMID 23836662; Homo sapiens): We further demonstrated that PER2 served as a transcriptional corepressor, which recruited polycomb proteins EZH2 and SUZ12 as well as HDAC2 to octamer transcription factor 1 (OCT1) (POU2F1) binding sites of the TWIST1 and SLUG promoters to repress expression of these EMT genes.
- NCOR1 (Nuclear receptor corepressor 1) represses the expression of SNAI2 by transcriptional regulation (indirect).
  Evidence (PMID 18588516; Homo sapiens): The down-regulation of slug in the ERalpha-positive MCF-7 cell line was mediated by direct repression of slug transcription by the formation of a co-repressor complex involving ligand-activated ERalpha protein, HDAC1 (histone deacetylase 1) and N-CoR (nuclear receptor co-repressor).
- PER2 (Period circadian protein homolog 2) represses the expression of SNAI2 by transcriptional regulation (indirect).
  Evidence (PMID 23836662; Homo sapiens, MCF-10A cell): PER2 Suppresses TWIST1 and SLUG Transcription by Recruiting EZH2, SUZ12, and HDAC2.
- SUZ12 (Polycomb protein SUZ12) represses the expression of SNAI2 by transcriptional regulation (indirect).
  Evidence (PMID 23836662; Homo sapiens): We further demonstrated that PER2 served as a transcriptional corepressor, which recruited polycomb proteins EZH2 and SUZ12 as well as HDAC2 to octamer transcription factor 1 (OCT1) (POU2F1) binding sites of the TWIST1 and SLUG promoters to repress expression of these EMT genes.
- ZMYND8 (MYND-type zinc finger-containing chromatin reader ZMYND8) represses the expression of SNAI2 by transcriptional regulation.
  Evidence (PMID 27477906; Homo sapiens): Our quantitative ChIP experiments confirmed that ZMYND8 and JARID1D were co-localized at Slug, CD44, VEGFA, and EGFR genes (Figures 4F–4I). Our ChIP results also showed that ZMYND8 repressed and occupied other JARID1D target genes, such as the matrix metalloproteinase 1 (MMP1) and MMP3, that we previously reported